EPHX2 (Homo sapiens): relations recorded in HumanCyc
The pairs below are inferred automatically from reactions and complexes. Any citations are for those, not for the pair itself.

EPHX2 controls consumption of 15(16)-EpODE; 9(10)-EpODE; A-12(13)-EpODE; epoxide.
EPHX2 controls production of 12,13-DiHODE; 15,16-DiHODE; 9,10-DiHODE; glycol.